Glyoxylate reductase/hydroxypyruvate reductase (GRHPR, UniProt Q9UBQ7)

Organism: Homo sapiens
EC: 1.1.1.79; 1.1.1.81

Reactions catalysed:
D-Lactaldehyde + NAD <=> Pyruvaldehyde + NADH + Hydrogen Ion

Function:
Enzyme with hydroxy-pyruvate reductase, glyoxylate reductase and D-glycerate dehydrogenase enzymatic activities. Reduces hydroxypyruvate to D-glycerate, glyoxylate to glycolate oxidizes D-glycerate to hydroxypyruvate.